Reaction: H(+) + pregnenolone + O2 + NADPH = NADP(+) + 21-hydroxypregnenolone + H2O
Mass and charge balanced.
Compounds:
- H(+) (MNXM1; mnx:PROTON), H, charge 1, SMILES [H+]
- pregnenolone (MNXM735193; chebi:16581), C21H32O2, charge 0, SMILES CC(=O)[C@H]1CC[C@H]2[C@@H]3CC=C4C[C@@H](O)CC[C@]4(C)[C@H]3CC[C@]12C
- O2 (MNXM735438; chebi:15379), O2, charge 0, SMILES O=O
- NADPH (MNXM738702; chebi:57783), C21H26N7O17P3, charge -4, SMILES NC(=O)C1=CN([C@@H]2O[C@H](COP(=O)([O-])OP(=O)([O-])OC[C@H]3O[C@@H](N4C=NC5=C4N=CN=C5N)[C@H](OP(=O)([O-])[O-])[C@@H]3O)[C@@H](O)[C@H]2O)C=CC1
- NADP(+) (MNXM5; chebi:58349), C21H25N7O17P3, charge -3, SMILES NC(=O)C1=CC=C[N+]([C@@H]2O[C@H](COP(=O)([O-])OP(=O)([O-])OC[C@H]3O[C@@H](N4C=NC5=C4N=CN=C5N)[C@H](OP(=O)([O-])[O-])[C@@H]3O)[C@@H](O)[C@H]2O)=C1
- 21-hydroxypregnenolone (MNXM735991; chebi:28043), C21H32O3, charge 0, SMILES C[C@]12CC[C@H]3[C@@H](CC=C4C[C@@H](O)CC[C@@]43C)[C@@H]1CC[C@@H]2C(=O)CO
- H2O (WATER; mnx:WATER), H2O, charge 0, SMILES [H]O[H]

The same reaction in each source database:
- BiGG: H2O H2O + Nicotinamide adenine dinucleotide phosphate + 21-Hydroxypregnenolone = H+ + Nicotinamide adenine dinucleotide phosphate - reduced + O2 O2 + Prgnlone c
- VMH: O2 + h + Nicotinamide adenine dinucleotide phosphate - reduced + pregnenolone => Water + Nicotinamide adenine dinucleotide phosphate + 21-Hydroxypregnenolone

Names: Formation of 21-Hydroxypregnenolone; Pregnenolone, Hydrogen-Donor:Oxygen Oxidoreductase (21-Hydroxylating)

Source identifiers: BiGG 21HPRGNLONE, BiGG HMR_1940, VMH 21HPRGNLONE, VMH HMR_1940
MetaNetX MNXR158462
